hexamethylene bisacetamide
Mus musculus, Comparative Toxicogenomics Database, MeSH C014026

Hexamethylene bisacetamide results in decreased expression of mRNA:
- Cd2, Cd52, Cd69, Cd74, Cdc6, Cdc7, Cdk2, Cdt1, Dbf4, H2-Aa, H2-Ab1, H2-Eb1, Igfbp2, Mcm10, Mcm2, Mcm3, Mcm4, Mcm5, Mcm6, Mcm7, Pola2, Pole, Prim1, Prim2, Rpa1, Rpa2, Rpa3, Sla, Slamf9, Srm (PMID 26941288)

Hexamethylene bisacetamide results in increased expression of mRNA:
- Hba-a1 (PMID 26941288)
- Hexim1 (PMID 16222702)

Hexamethylene bisacetamide results in increased expression of protein:
- Hexim1 (PMID 16222702)

Interactions in context:
- hexamethylene bisacetamide inhibits the reaction [BRD2 protein binds to SRM promoter] (PMID 26941288)
- hexamethylene bisacetamide inhibits the reaction [[mesoporphyrin IX binds to HPX protein] which results in increased expression of HMOX1 mRNA] (PMID 12042074)
- hexamethylene bisacetamide promotes the reaction [[cobaltiprotoporphyrin binds to HPX protein] which results in increased expression of MT1 mRNA] (PMID 12042074)
- hexamethylene bisacetamide promotes the reaction [[cobaltiprotoporphyrin binds to HPX protein] which results in increased expression of MT2 mRNA] (PMID 12042074)
- hexamethylene bisacetamide promotes the reaction [[mesoporphyrin IX binds to HPX protein] which results in increased expression of MT1 mRNA] (PMID 12042074)
- hexamethylene bisacetamide promotes the reaction [[mesoporphyrin IX binds to HPX protein] which results in increased expression of MT2 mRNA] (PMID 12042074)

Effects on cell and tissue processes:
- hexamethylene bisacetamide results in increased apoptotic process, in B-Lymphocytes, Cell Line, Tumor (PMID 26941288)
- hexamethylene bisacetamide results in decreased cell population proliferation, in B-Lymphocytes, Cell Line, Tumor (PMID 26941288)
- hexamethylene bisacetamide results in decreased cell population proliferation, in Leukocytes (PMID 26941288)
- hexamethylene bisacetamide results in increased erythrocyte development, in Blood, Cell Line, Tumor (PMID 26941288)
- hexamethylene bisacetamide results in increased negative regulation of mitotic cell cycle, in B-Lymphocytes, Cell Line, Tumor (PMID 26941288)
